Organism: Pseudomonas aeruginosa PAO1
Location: Cytoplasmic Membrane
General function: protein secretion by the type II secretion system, protein secretion

Gene Ontology:
Component: integral component of membrane; type II protein secretion system complex
Process: protein secretion by the type II secretion system; protein secretion

Protein: general secretion pathway protein K (xcpX, PA3097)